Ortholog: integrin alpha 3
KEGG ortholog K06482
Symbol: ITGA3, CD49c

Pathways:
- PI3K-Akt signaling pathway (map04151)
- Focal adhesion (map04510)
- ECM-receptor interaction (map04512)
- Integrin signaling (map04518)
- Hematopoietic cell lineage (map04640)
- Regulation of actin cytoskeleton (map04810)
- Cytoskeleton in muscle cells (map04820)
- Human papillomavirus infection (map05165)
- Pathways in cancer (map05200)
- Small cell lung cancer (map05222)
- Hypertrophic cardiomyopathy (map05410)
- Arrhythmogenic right ventricular cardiomyopathy (map05412)
- Dilated cardiomyopathy (map05414)

Diseases:
- Epidermolysis bullosa, junctional (H00586)
- Congenital interstitial lung disease with nephrotic syndrome and epidermolysis bullosa (H02500)

Functional classification:
- KEGG Orthology (KO) > Brite Hierarchies > Protein families: signaling and cellular processes > Exosome
- KEGG Orthology (KO) > Brite Hierarchies > Protein families: signaling and cellular processes > Cell adhesion molecules
- KEGG Orthology (KO) > Brite Hierarchies > Protein families: signaling and cellular processes > CD molecules
- Exosome > Exosomal proteins > Exosomal proteins of haemopoietic cells  (B-cell, T-cell, DC-cell, reticulocyte, and mast cell)
- Cell adhesion molecules > Integrins > Integrin alpha subunits
- CD molecules > Proteins

Genes in model organisms:
- Homo sapiens (human): ITGA3
- Mus musculus (house mouse): Itga3
- Rattus norvegicus (rat): Itga3
- Danio rerio (zebrafish): itga3b, itga3a

References:
- Takada Y et al. Molecular cloning and expression of the cDNA for alpha 3 subunit of human alpha 3 beta 1 (VLA-3), an integrin receptor for fibronectin, laminin, and collagen. J Cell Biol 115:257-66 (1991) PMID:1655803
- Mueller SC et al. A novel protease-docking function of integrin at invadopodia. J Biol Chem 274:24947-52 (1999) doi:10.1074/jbc.274.35.24947
